Candidate Homo sapiens genes, from OCR of the figure and alias matching: PGR, GNAI3, GNB1, GNGT2, GABARAP, GABARAPL2, CAT, CHUK, FGR, RAF1, GSK3B

Caption: Molecular characterization of subpathway signatures. a Dot plot of scores and P values from signet for each of 46 subpathway signatures associated with the responses of different drugs, with y-axis representing entire pathways in KEGG where subpathways are located in. Each node represents the subpathway derived from entire pathway in corresponding dataset. The node size indicates the score of subpathway. Color intensity of node corresponds to negative natural logarithm of P-value, and redder represents the more statistically significant. b–g Structure visualization of several subpathway signatures. The rectangle symbolizing gene is divided into three parts, representing left to right: CNV, gene expression, methylation. The number and color intensity of subrectangle correspond to correlation degree of gene with drug response estimated by univariate logistic regression model. Red depicts positive and blue depicts negative correlation
Paper: Identifying subpathway signatures for individualized anticancer drug response by integrating multi-omics data. Yanjun Xu, et al. J Transl Med. 2019;17:255. PMC6685260, F5
Pathway figure: Molecular characterization of subpathway signatures
